EC 3.4.21.5: thrombin (BRENDA) (part 9 of 14)
Reaction: selective cleavage of Arg-/-Gly bonds in fibrinogen to form fibrin and release fibrinopeptides A and B

kcat:
- analysis of temperature dependence of pseudo-first order rate constants for enzyme-catalyzed hydrolysis of prothrombin-derived substrates, in presence and absence of Ca2+; Homo sapiens [Shi 2004]
- 0.00102 s-1 for p-nitrophenyl-p'-(Nbeta,n-butyl-Nalpha-guanidino)benzoate; Homo sapiens [Fasco 1973]
- 0.0018 s-1 for p-nitrophenyl-p'-guanidinobenzoate; Homo sapiens [Fasco 1973]
- 0.00197 s-1 for p-nitrophenyl-p'-(Nbeta,n-hexyl-Nalpha-guanidino)benzoate; Homo sapiens [Fasco 1973]
- 0.01 s-1 for Fc-[RFSRPQL]-PEG; Homo sapiens [Adjemian 2010]
- 0.018 s-1 for D-Phe-Pro-Lys-4-nitroanilide (mutant enzyme N143P, in 5 mM Tris, 0.1% (w/v) PEG 8000, pH 8.0, 25°C, 200 mM NaCl); Homo sapiens [Niu 2009]
- 0.018 s-1 for D-Phe-Pro-Phe-4-nitroanilide (mutant enzyme N143P, in 5 mM Tris, 0.1% (w/v) PEG 8000, pH 8.0, 25°C, 200 mN NaCl); Homo sapiens [Niu 2009]
- 0.065 s-1 for protein C (wild-type enzyme); Homo sapiens [Tsiang 1996]
- 0.11 s-1 for D-phenylalanyl-pipecolyl-L-arginine-4-nitroanilide (mutant enzyme E217C/K224C, in Tris-HCl (pH 7.5) with 0.2 M choline chloride, at 22°C); Homo sapiens [Qureshi 2009]
- 0.148 s-1 for protein C (mutant enzyme E229W); Homo sapiens [Tsiang 1996]
- 0.19 s-1 for protein C (mutant enzyme E229A); Homo sapiens [Gibbs 1995, Tsiang 1996]
- 0.21 s-1 for protein C (mutant enzyme E229K); Homo sapiens [Tsiang 1996]
- 0.23 s-1 for D-Phe-Pro-Phe-4-nitroanilide (mutant enzyme N143P, in 5 mM Tris, 0.1% (w/v) PEG 8000, pH 8.0, 25°C, 200 mM choline chloride); Homo sapiens [Niu 2009]
- 0.26 s-1 for D-Phe-Pro-Lys-4-nitroanilide (mutant enzyme N143P, in 5 mM Tris, 0.1% (w/v) PEG 8000, pH 8.0, 25°C, 200 mM choline chloride); Homo sapiens [Niu 2009]
- 0.315 s-1 for thrombin-activatable fibrinolysis inhibitor (presence of thrombomodulin, kcat(app) value); Homo sapiens [Miah 2009]
- 0.32 s-1 for D-phenylalanyl-pipecolyl-L-arginine-4-nitroanilide (mutant enzyme E217C/K224C, in Tris-HCl (pH 7.5) with 0.2 M NaCl, at 22°C); Homo sapiens [Qureshi 2009]
- 0.65 s-1 for protein C (wild-type enzyme); Homo sapiens [Gibbs 1995]
- 1.2 s-1 for Ac-Gly-Gly-Val-Arg-7-amido-4-methylcoumarin (pH 8.0, 25°C); Homo sapiens [Backes 2000]
- 1.4 s-1 for D-Phe-Pro-Phe-4-nitroanilide (wild type enzyme, in 5 mM Tris, 0.1% (w/v) PEG 8000, pH 8.0, 25°C, 200 mM choline chloride); Homo sapiens [Niu 2009]
- 1.82 s-1 for Fibrinopeptide A (pH 8.0, 25°C, mutant DELTAK9); Homo sapiens [De Cristofaro 2004]
- 10 s-1 for tosyl-Arg ethyl ester (0.15 M CsNO3); Homo sapiens [Landis 1981]
- 10.3 s-1 for tosyl-Arg ethyl ester (0.15 M CsCl); Homo sapiens [Landis 1981]
- 101.9 s-1 for D-phenylalanyl-pipecolyl-L-arginine-4-nitroanilide (no additive); Homo sapiens [Petrera 2009]
- 106.8 s-1 for D-phenylalanyl-pipecolyl-L-arginine-4-nitroanilide (in the presence of 0.01 mM HD22); Homo sapiens [Petrera 2009]
- 12 s-1 for D-Phe-Pro-Lys-4-nitroanilide (wild type enzyme, in 5 mM Tris, 0.1% (w/v) PEG 8000, pH 8.0, 25°C, 200 mM choline chloride); Homo sapiens [Niu 2009]
- 13.7 s-1 for benzoyl-Arg ethyl ester (0.15 M NaNO3); Homo sapiens [Landis 1981]
- 14 s-1 for benzoyl-Arg methyl ester (0.15 M NaCl); Homo sapiens [Landis 1981]
- 14.1 s-1 for benzoyl-Arg ethyl ester (0.15 M NaCl); Homo sapiens [Landis 1981]
- 146 s-1 for PAR1 peptide (pH 8.0, 25°C, wild-type enzyme); Homo sapiens [De Cristofaro 2004]
- 15 s-1 for benzoyl-Arg methyl ester (0.15 M KCl); Homo sapiens [Landis 1981]
- 15 s-1 for spectrozyme-TH (pH 8.0, 25°C, absence of Na+); Homo sapiens [Bush 2006]
- 15.2 s-1 for benzoyl-Arg ethyl ester (0.15 M KCl); Homo sapiens [Landis 1981]
- 15.2 s-1 for TVELQGLVPRGVNL (pH 7.4, 25°C); Bos taurus [Isetti 2004]
- 15.6 s-1 for Ac-Leu-Gly-Val-Arg-7-amido-4-methylcoumarin (pH 8.0, 25°C); Homo sapiens [Backes 2000]
- 15.8 s-1 for D-phenylalanyl-pipecolyl-L-arginine-4-nitroanilide (wild type enzyme, in Tris-HCl (pH 7.5) with 0.2 M choline chloride, at 22°C); Homo sapiens [Qureshi 2009]
- 156.5 s-1 for D-phenylalanyl-pipecolyl-L-arginine-4-nitroanilide (in the presence of 0.01 mM hirudin-(54-65)); Homo sapiens [Petrera 2009]
- 16.1 s-1 for benzoyl-Arg ethyl ester (0.15 M CsCl); Homo sapiens [Landis 1981]
- 17.8 s-1 for benzoyl-Arg ethyl ester (0.15 M CsNO3); Homo sapiens [Landis 1981]
- 192.8 s-1 for tosyl-Gly-Pro-Arg-4-nitroanilide (in the presence of 0.01 mM HD22); Homo sapiens [Petrera 2009]
- 2-8 s-1 for D-Phe-Pro-Lys-4-nitroanilide (wild type enzyme, in 5 mM Tris, 0.1% (w/v) PEG 8000, pH 8.0, 25°C, 200 mM NaCl); Homo sapiens [Niu 2009]
- 2.53 s-1 for fibrinogen (mutant enzyme E229K); Homo sapiens [Tsiang 1996]
- 2.57 s-1 for factor XIII (pH 7.4, 25°C, wild-type enzyme); Homo sapiens [Isetti 2007]
- 2.94 s-1 for Fibrinopeptide A (pH 8.0, 25°C, mutant DELTAK9); Homo sapiens [De Cristofaro 2004]
- 209.4 s-1 for D-phenylalanyl-pipecolyl-L-arginine-4-nitroanilide (in the presence of 0.01 mM HD1); Homo sapiens [Petrera 2009]
- 21 s-1 for spectrozyme-TH (mutant K222D, pH 8.0, 25°C, absence of Na+); Mus musculus [Bush 2006]
- 21.2 s-1 for D-phenylalanyl-pipecolyl-L-arginine-4-nitroanilide (mutant enzyme R67C/I82C, in Tris-HCl (pH 7.5) with 0.2 M choline chloride, at 22°C); Homo sapiens [Qureshi 2009]
- 217.1 s-1 for di-L-Glu-L-Pro-L-Arg-4-nitroanilide (in the presence of 0.01 mM HD1); Homo sapiens [Petrera 2009]
- 22.9 s-1 for factor XIII V34L mutant (pH 7.4, 25°C, wild-type enzyme); Homo sapiens [Isetti 2007]
- 231.1 s-1 for di-L-Glu-L-Pro-L-Arg-4-nitroanilide (in the presence of 0.01 mM HD22); Homo sapiens [Petrera 2009]
- 234.5 s-1 for tosyl-Gly-Pro-Arg-4-nitroanilide (no additive); Homo sapiens [Petrera 2009]
- 24.3 s-1 for GLVPRGVNL (pH 7.4, 25°C); Bos taurus [Isetti 2004]
- 240.3 s-1 for tosyl-Gly-Pro-Arg-4-nitroanilide (in the presence of 0.01 mM HD1); Homo sapiens [Petrera 2009]
- 249.5 s-1 for di-L-Glu-L-Pro-L-Arg-4-nitroanilide (no additive); Homo sapiens [Petrera 2009]
- 25 s-1 for platelet thrombin receptor peptide (mutant enzyme E229A); Homo sapiens [Gibbs 1995]
- 251.6 s-1 for tosyl-Gly-Pro-Arg-4-nitroanilide (in the presence of 0.01 mM hirudin-(54-65)); Homo sapiens [Petrera 2009]
- 278.6 s-1 for di-L-Glu-L-Pro-L-Arg-4-nitroanilide (in the presence of 0.01 mM hirudin-(54-65)); Homo sapiens [Petrera 2009]
- 29 s-1 for D-Phe-Pro-Arg-4-nitroanilide (wild type enzyme, in 5 mM Tris, 0.1% (w/v) PEG 8000, pH 8.0, 25°C, 200 mM NaCl); Homo sapiens [Niu 2009]
- 3-6 s-1 for factor VIII(341-376) peptide (pH 7.5, 25°C); Homo sapiens [De Cristofaro 2003a]
- 3.12 s-1 for fibrinogen (mutant enzyme E229W); Homo sapiens [Tsiang 1996]
- 3.24 s-1 for factor VIII(341-376) peptide (pH 7.5, 25°C); Homo sapiens [De Cristofaro 2003a]
- 3.27 s-1 for tosyl-Arg ethyl ester (0.15 M NaCl); Homo sapiens [Landis 1981]
- 3.5 s-1 for D-Phe-Pro-Arg-4-nitroanilide (wild type enzyme, in 5 mM Tris, 0.1% (w/v) PEG 8000, pH 8.0, 25°C, 200 mM choline chloride); Homo sapiens [Niu 2009]
- 3.78 s-1 for tosyl-Arg ethyl ester (0.15 M NaNO3); Homo sapiens [Landis 1981]
- 30.8 s-1 for Ac-Val-Thr-Pro-Arg-7-amido-4-methylcoumarin (pH 8.0, 25°C); Homo sapiens [Backes 2000]
- 32 s-1 for spectrozyme-TH (wild-type, pH 8.0, 25°C, absence of Na+); Mus musculus [Bush 2006]
- 32 s-1 for spectrozyme-TH (wild-type, pH 8.0, 25°C, presence of 0.2 M Na+); Mus musculus [Bush 2006]
- 34 s-1 for platelet thrombin receptor peptide (wild-type enzyme); Homo sapiens [Gibbs 1995]
- 38 s-1 for D-Phe-L-pipecolyl-L-Arg-4-nitroanilide (mutant enzyme E229A); Homo sapiens [Gibbs 1995]
- 4.2 s-1 for PAR1 peptide (pH 8.0, 25°C, mutant DELTAK9); Homo sapiens [De Cristofaro 2004]
- 4.53 s-1 for fibrinogen Aalpha chain (mutant enzyme E229A); Homo sapiens [Gibbs 1995]
- 41.2 s-1 for D-phenylalanyl-pipecolyl-L-arginine-4-nitroanilide (mutant enzyme E217C/K224C, in Tris-HCl (pH 7.5) with 0.2 M NaCl and dithiothreitol, at 22°C); Homo sapiens [Qureshi 2009]
- 45 s-1 for Ac-Nle-Thr-Pro-Arg-7-amido-4-methylcoumarin (pH 8.0, 25°C); Homo sapiens [Backes 2000]
- 45.3 s-1 for Fibrinopeptide A (pH 8.0, 25°C, wild-type enzyme); Homo sapiens [De Cristofaro 2004]
- 46.6 s-1 for D-phenylalanyl-pipecolyl-L-arginine-4-nitroanilide (wild type enzyme, in Tris-HCl (pH 7.5) with 0.2 M NaCl and dithiothreitol, at 22°C); Homo sapiens [Qureshi 2009]
- 47.9 s-1 for D-phenylalanyl-pipecolyl-L-arginine-4-nitroanilide (mutant enzyme E217C/K224C, in Tris-HCl (pH 7.5) with 1.0 M NaCl and dithiothreitol, at 22°C); Homo sapiens [Qureshi 2009]
- 5.8 s-1 for Ac-Nle-Thr-Leu-Arg-7-amido-4-methylcoumarin (pH 8.0, 25°C); Homo sapiens [Backes 2000]
- 5.8 s-1 for GVVPRGVNL (pH 7.4, 25°C); Bos taurus [Isetti 2004]
- 5.9 s-1 for fibrinogen (wild-type enzyme); Homo sapiens [Tsiang 1996]
- 51 s-1 for D-Phe-L-pipecolyl-L-Arg-4-nitroanilide (wild-type enzyme); Homo sapiens [Gibbs 1995]
- 53.8 s-1 for D-Phe-L-pipecolyl-L-Arg-4-nitroanilide (recombinant thrombin); Homo sapiens [Russo 1997]
- 55.5 s-1 for D-phenylalanyl-pipecolyl-L-arginine-4-nitroanilide (wild type enzyme, in Tris-HCl (pH 7.5) with 1.0 M NaCl and dithiothreitol, at 22°C); Homo sapiens [Qureshi 2009]
- 56.5 s-1 for D-Phe-L-pipecolyl-L-Arg-4-nitroanilide (beta-thrombin); Homo sapiens [Bezaud 1988]
- 57 s-1 for fibrinogen Aalpha chain (wild-type enzyme); Homo sapiens [Gibbs 1995]
- 6 s-1 for D-Phe-Pro-Arg-4-nitroanilide (mutant enzyme N143P, in 5 mM Tris, 0.1% (w/v) PEG 8000, pH 8.0, 25°C, 200 mM NaCl); Homo sapiens [Niu 2009]
- 6.2 s-1 for TVELQGVVPRGVNL (pH 7.4, 25°C); Bos taurus [Isetti 2004]
- 63.3 s-1 for D-Phe-L-pipecolyl-L-Arg-4-nitroanilide (alpha thrombin); Homo sapiens [Russo 1997]
- 7.5 s-1 for D-Phe-Pro-Arg-4-nitroanilide (mutant enzyme N143P, in 5 mM Tris, 0.1% (w/v) PEG 8000, pH 8.0, 25°C, 200 mM choline chloride); Homo sapiens [Niu 2009]
- 7.88 s-1 for fibrinogen (mutant enzyme E229A); Homo sapiens [Tsiang 1996]
- 75 s-1 for D-phenylalanyl-pipecolyl-L-arginine-4-nitroanilide (wild type enzyme, in Tris-HCl (pH 7.5) with 0.2 M NaCl, at 22°C); Homo sapiens [Qureshi 2009]
- 77.8 s-1 for D-Phe-L-pipecolyl-L-Arg-4-nitroanilide (alpha-thrombin); Homo sapiens [Bezaud 1988]
- 8.3 s-1 for D-Phe-Pro-Phe-4-nitroanilide (wild type enzyme, in 5 mM Tris, 0.1% (w/v) PEG 8000, pH 8.0, 25°C, 200 mN NaCl); Homo sapiens [Niu 2009]
- 80 s-1 for spectrozyme-TH (mutant K222D, pH 8.0, 25°C, presence of 0.2 M Na+); Mus musculus [Bush 2006]
- 84.4 s-1 for D-phenylalanyl-pipecolyl-L-arginine-4-nitroanilide (mutant enzyme R67C/I82C, in Tris-HCl (pH 7.5) with 0.2 M NaCl, at 22°C); Homo sapiens [Qureshi 2009]
- 9.33 s-1 for tosyl-Arg ethyl ester (0.15 M RbCl); Homo sapiens [Landis 1981]
- 9.4 s-1 for tosyl-Arg ethyl ester (0.15 M KCl); Homo sapiens [Landis 1981]
- 91 s-1 for spectrozyme-TH (pH 8.0, 25°C, presence of 0.2 M Na+); Homo sapiens [Bush 2006]

kcat/KM:
- 1000 mM-1 s-1 for Fc-[RFSRPQL]-PEG; Homo sapiens [Adjemian 2010]
- 1100 mM-1 s-1 for di-L-Glu-L-Pro-L-Arg-4-nitroanilide (in the presence of 0.01 mM HD1); Homo sapiens [Petrera 2009]
- 14300 mM-1 s-1 for tosyl-Gly-Pro-Arg-4-nitroanilide (no additive); Homo sapiens [Petrera 2009]
- 14700 mM-1 s-1 for D-phenylalanyl-pipecolyl-L-arginine-4-nitroanilide (in the presence of 0.01 mM HD1); Homo sapiens [Petrera 2009]
- 1500 mM-1 s-1 for di-L-Glu-L-Pro-L-Arg-4-nitroanilide (in the presence of 0.01 mM HD22); Homo sapiens [Petrera 2009]
- 16900 mM-1 s-1 for tosyl-Gly-Pro-Arg-4-nitroanilide (in the presence of 0.01 mM HD1); Homo sapiens [Petrera 2009]
- 1900 mM-1 s-1 for di-L-Glu-L-Pro-L-Arg-4-nitroanilide (in the presence of 0.01 mM hirudin-(54-65)); Homo sapiens [Petrera 2009]
- 21500 mM-1 s-1 for tosyl-Gly-Pro-Arg-4-nitroanilide (in the presence of 0.01 mM hirudin-(54-65)); Homo sapiens [Petrera 2009]
- 22700 mM-1 s-1 for tosyl-Gly-Pro-Arg-4-nitroanilide (in the presence of 0.01 mM HD22); Homo sapiens [Petrera 2009]
- 3-7.43 mM-1 s-1 for fibrinogen (pH 7.0, 25°C, Kcat/KM values for diverse recombinant thrombin mutants, overview); Homo sapiens [Marino 2010]
- 3-7.43 mM-1 s-1 for protease-activated receptor 1 (pH 7.0, 25°C, Kcat/KM values for diverse recombinant thrombin mutants, overview); Homo sapiens [Marino 2010]
- 3-7.43 mM-1 s-1 for Protein kinase C (pH 7.0, 25°C, Kcat/KM values for diverse recombinant thrombin mutants, overview); Homo sapiens [Marino 2010]
- 39800 mM-1 s-1 for D-phenylalanyl-pipecolyl-L-arginine-4-nitroanilide (no additive); Homo sapiens [Petrera 2009]
- 51000 mM-1 s-1 for D-phenylalanyl-pipecolyl-L-arginine-4-nitroanilide (in the presence of 0.01 mM hirudin-(54-65)); Homo sapiens [Petrera 2009]
- 7.23 mM-1 s-1 for fibrinogen (pH 7.0, 25°C, recombinant wild-type enzyme); Homo sapiens [Marino 2010]
- 7.23 mM-1 s-1 for protease-activated receptor 1 (pH 7.0, 25°C, recombinant wild-type enzyme); Homo sapiens [Marino 2010]
- 7.23 mM-1 s-1 for Protein kinase C (pH 7.0, 25°C, recombinant wild-type enzyme); Homo sapiens [Marino 2010]
- 8800 mM-1 s-1 for D-phenylalanyl-pipecolyl-L-arginine-4-nitroanilide (in the presence of 0.01 mM HD22); Homo sapiens [Petrera 2009]
- 900 mM-1 s-1 for di-L-Glu-L-Pro-L-Arg-4-nitroanilide (no additive); Homo sapiens [Petrera 2009]

Specific activity:
- activity of the plasma enzyme is within the range of 54-75 IU/ml; Homo sapiens [Rock 2007]
- activity of thrombin with fibrinogen immobilized on different supports, overview; Rattus norvegicus [Rowe 2007]
- assay method optimization with synthetic substrate HD-cyclohexylglycyl-Ala-Arg-4-nitroanilide, overview; Homo sapiens [Stief 2006]
- 0.019 µmol/min/mg (purified enzyme); Bos taurus [Dullweber 2001]

Function:
- peptides of the C-terminal region of human thrombin are released upon proteolysis and identified in human wounds displaying length- and sequence-dependent antimicrobial, e.g. against Gram-negative bacteria Escherichia coli and Pseudomonas aeruginosa, the Gram-positive bacterium Staphylococcus aureus, and the fungus Candida albicans, as well as immunomodulating effects. A peptide length of at least 20 amino acids is required for effective anti-inflammatory effects in macrophage models, as well as optimal antimicrobial activity; Homo sapiens [Kasetty 2011]
- the thrombin catalytic triad comprises residues His57, Asp102, and Ser195; Homo sapiens [Koh 2011]
- thrombin and trypsin directly activate vagal C-fibres in C57BL6 mouse lung via protease-activated receptor-1,i.e. PAR1, not via PAR3, PAR2, and PAR4, overview; Bos taurus [Kwong 2010]
- malfunction (high glucose enhances smooth muscle cell responsiveness to thrombin through transcriptional upregulation of PAR-4, which may play an important role in the vascular complications of diabetes); Homo sapiens [Dangwal 2011]
- malfunction (in the transgenic TRAMP mouse model of prostate cancer inhibition of endogenous thrombin by hirudin retards spontaneous tumor growth. Inhibition of thrombin may lead to tumor dormancy); Homo sapiens [Green 2010]
- metabolism (PAR-1 signaling to NF-kappaB in endothelial cells via protein kinase C signaling, CARMA3/Bcl10/MALT1, CBM, signalosome, and IkappaB kinase, and involving thrombin, pathway regulation, overview. The CBM signalosome controls thrombin-dependent monocyte/endothelial adhesion. The process is different in lymphocytes where CARMA1 is active instead of CARMA3); Mus musculus [Delekta 2010]
- metabolism (thrombin induces NF-kappaB activation and IL-8/CXCL8 expression in human lung epithelial cells by a Rac1-dependent PI3K/Akt pathway. Treatment of cells with thrombin causes activation of Rac and Akt. Thrombin induces NF-kappaB activation and protein expression through multiple signaling pathways such as PKCalpha/c-Src, Rac1, extracellular signal-regulated kinase, p38 mitogen-activated protein kinase, c-Jun N-terminal kinase, IkappaB kinases, and PI3K/Akt, overview); Bos taurus [Lin 2011]
- metabolism (thrombin induces NF-kappaB activation and IL-8/CXCL8 expression in lung epithelial cells by a Rac1-dependent PI3K/Akt pathway. Treatment of cells with thrombin causes activation of Rac and Akt. Thrombin induces NF-kappaB activation and protein expression through multiple signaling pathways such as PKCalpha/c-Src, Rac1, extracellular signal-regulated kinase, p38 mitogen-activated protein kinase, c-Jun N-terminal kinase, IkappaB kinases, and PI3K/Akt, overview); Homo sapiens [Lin 2011]
- physiological function (HUVEC cells stimulated with thrombin (10 nM) exhibit an increased amount of actin filaments (show increased cell stiffness) when compared to unstimulated cells); Homo sapiens [Cuerrier 2009]
- physiological function (O4+ and proteolipid protein-positive oligodendrocytes display a robust intracellular calcium level rise following thrombin stimulation. Thrombin-induced Ca2+ increase in oligodendrocytes is mediated by protease-activated receptor-1 activation and downstream signaling through G(q/11) and phospholipase C, resulting in Ca2+ recruitment from intracellular compartments); Homo sapiens [Grade 2010]
- physiological function (Thrombin is a multifunctional serine protease generated by the cleavage of prothrombin at sites of vascular injury, and promotes the conversion of fibrinogen to fibrin. thrombin induces monocyte chemoattractant protein 1, MCP-1, expression through Rho-kinase and subsequent p38MAPK/NF-kappaB signaling pathway activation in vascular endothelial cells leading to the development of atherosclerosis, the Rho/Rho-kinase signaling pathway plays a critical role in thrombin-mediated MCP-1 expression and function, Rho-kinase mediates thrombin-induced MCP-1 expression through p38MAPK and NF-jB activation, mechanism, overview); Homo sapiens [Kawanami 2011]
- physiological function (after treating JR-FL Env-expressing 293T cells with various concentrations of thrombin and subsequent coculture for 14 h, thrombin effect turns out to be a concentration-dependent fusion enhancement, thrombin can enhance the fusion mediated by R5-tropic HIV-1 gp160); Homo sapiens [Cheng 2010]
- physiological function (in thrombin- and collagen-stimulated platelets, protein kinase A is activated by cAMP-independent mechanisms involving dissociation of the catalytic subunit of protein kinase A from an nuclear factor kappaB-IkappaBalpha-catalytic subunit of protein kinase complex. Thrombin and collagen cause platelet activation and fine-tune this response by initiating downstream nuclear factor kappaB-dependent protein kinase A catalytic subunit activation, as a novel feedback inhibitory signaling mechanism for preventing undesired platelet activation); Homo sapiens [Gambaryan 2010]
- physiological function (in vitro, thrombin and ADP increase the formation of platelet-monocyte aggregates and platelet-granulocyte aggregates as well as tissue factor mRNA expression); Homo sapiens [Christersson 2010]
- physiological function (mechanism of melanoma-associated thrombin activity and von Willebrand factor release from endothelial cell and in vitro mechanisms by which two human metastatic melanoma cell lines, MV3 and WM9, transform the vascular endothelium into a prothrombotic activated state, protective effect of heparins, overview. Low-molecular-weight heparins inhibit melanoma cell-triggered thrombin generation); Homo sapiens [Kerk 2010]
- physiological function (pro-atherogenic effects of thrombin, thrombin is a potent modulator of endothelial function and, through stimulation of NF-kappaB, induces endothelial expression of intracellular adhesion molecule-1, ICAM-1, and vascular cell adhesion molecule-1, VCAM-1. These cell surface adhesion molecules recruit inflammatory cells to the vessel wall and thereby participate in the development of atherosclerosis, which is increasingly recognized as an inflammatory condition. The principal receptor for thrombin on endothelial cells is protease-activated receptor-1, PAR-1, a member of the G protein-coupled receptor superfamily. Thrombin induces phosphorylation of Akt and NF-kappaB-responsive gene transcription); Mus musculus [Delekta 2010]
- physiological function (the G-protein receptor-coupled agonist thrombin signal changes the structure of proteoglycans produced by vascular smooth muscle cells. Thrombin induces Akt activation and mediates proteoglycan synthesis, which is inhibited by TGF-beta receptor ALK V inhibition, which is not due to the release and autocrine/paracrine action of TGF-beta. A blockade of PAR-1 and ALK V inhibits thrombin-stimulated phosphorylation of Smad2. Regulations, overview); Homo sapiens [Burch 2010]
- physiological function (the degeneration of the dopaminergic neurons of rats is observed after intranigral injection of thrombin); Homo sapiens [Argueelles 2010]
- physiological function (the enzyme plays a key role in blood coagulation); Homo sapiens [Dolot 2018]
- physiological function (thrombin activates protease-activated receptor 1 and induces a myofibroblast phenotype in normal lung fibroblasts resembling the phenotype of scleroderma lung myofibroblasts); Homo sapiens [Bogatkevich 2009]
- physiological function (thrombin activates protease-activated receptors 1, 3, and 4, but not 2); Homo sapiens [Gandhi 2010]
- physiological function (thrombin activates the PI3K/PDK1/Akt signaling, stimulating Akt Ser473, not Thr308, phosphorylation, which promotes cyclin D1 upregulation and RPE cell proliferation, overview. Thrombin proteolytic activation of protease-activated G protein coupled receptor-1 (PAR-1) activates PI3K and Akt. Thrombin-induced Akt stimulation promotes cyclin D1 accumulation through the phosphorylation/inhibition of GSK-3beta, thus preventing Thr286 cyclin D1 phosphorylation, nuclear export and degradation); Rattus norvegicus [Parrales 2011]
- physiological function (thrombin activation of proteinase-activated receptor 1 potentiates the myofilament Ca2+ sensitivity and induces vasoconstriction in porcine pulmonary arteries, the contractile effect of thrombin is abolished by either 4-aminidophenyl methane-sulfonyl fluoride or the proteinase-activated receptor 1 antagonist SCH79797, while it is mimicked by proteinase-activated receptor 1-activating peptide but not proteinase-activated receptor 4-activating peptide); Bos taurus [Maki 2010]
- physiological function (thrombin does not affect expression of cell-associated pro-matrix metalloproteinase-2 (pro-MMP-2) protein. Thrombin activates pro-MMP-2 in the absence of elevated pro-MMP-2 expression and secretion in CSMCs, and thrombin induces cerebrovascular smooth muscle cells mitogenesis involving its action on MMP-2); Homo sapiens [Wang 2009]
- physiological function (thrombin down-regulates the transforming growth factor-beta-mediated synthesis of collagen and fibronectin by human proximal tubule epithelial cells through the endothelial protein C receptor-dependent activation of protease-activated receptor-1. The activation of protease-activated receptor-1 by thrombin inhibits the tumor necrosis factor -alpha-mediated synthesis of interleukin-6 and interleukin-8 and downregulates the transforming growth factor -beta-mediated expression of extracellular matrix proteins); Homo sapiens [Bae 2010a]
- physiological function (thrombin elevates transcripts for interleukin-6, CXCL8, and CCL11 genes and also enhances release of interleukin-6 and CXCL8 protein from human aortic smooth muscle cell, thrombin promotes proinflammatory phenotype in human vascular smooth muscle cell); Homo sapiens [Chung 2010]
- physiological function (thrombin enhances the migration of chondrosarcoma cells by increasing matrix metalloproteinase-2 and matrix metalloproteinase-13 expression through the protease-activated receptor/phospholipase C/protein kinase Calpha/c-Src/nuclear factor-kappaB signal transduction pathway); Homo sapiens [Chen 2010]
- physiological function (thrombin evokes Ca2+ signaling in smooth muscle cell and induces smooth muscle cell migration and tumor necrosis factor alpha gene expression); Homo sapiens [Dangwal 2011]
- physiological function (thrombin facilitates invasion of ovarian cancer along peritoneum by inducing monocyte differentiation toward tumor-associated macrophage-like cells. Thrombin induces monocytes differentiation into M2-like macrophages with tumor-associated macrophage characteristics. Thrombin does not influence monocytes phagocytosis function significantly); Homo sapiens [Zhang 2010]
- physiological function (thrombin induces NF-kappaB activation and IL-8/CXCL8 expression in human lung epithelial cells by a Rac1-dependent PI3K/Akt pathway. Treatment of cells with thrombin causes activation of Rac and Akt, the latter by Ser473 phosphorylation. Thrombin induces NF-kappaB activation and protein expression through multiple signaling pathways such as PKCalpha/c-Src, Rac1, extracellular signal-regulated kinase, p38 mitogen-activated protein kinase, c-Jun N-terminal kinase, IkappaB kinases, and PI3K/Akt, overview); Bos taurus [Lin 2011]
- physiological function (thrombin induces NF-kappaB activation and IL-8/CXCL8 expression in lung epithelial cells by a Rac1-dependent PI3K/Akt pathway. Treatment of cells with thrombin causes activation of Rac and Akt. Thrombin induces NF-kappaB activation and protein expression through multiple signaling pathways such as PKCalpha/c-Src, Rac1, extracellular signal-regulated kinase, p38 mitogen-activated protein kinase, c-Jun N-terminal kinase, IkappaB kinases, and PI3K/Akt, overview); Homo sapiens [Lin 2011]
- physiological function (thrombin induces the activation of p38MAPK in human platelets, thrombin increases tyrosine phosphorylation in a concentration-dependent mannerin, resting or in thrombin stimulated platelets total protein tyrosine phosphorylation, p38MAPK, and cytosolic phospholipase A2 phosphorylation are increased); Homo sapiens [Leoncini 2009]

References:
[Landis 1981] Landis, B.H.; Koehler, K.A.; Fenton II, J.W. Human thrombins. Group IA and IIA salt-dependent properties of alpha-thrombin (1981), J. Biol. Chem., 256, 4604-4610.
[Bezaud 1988] Bezaud, A.; Guillin, M.C. Enzymic and nonenzymic properties of human beta-thrombin (1988), J. Biol. Chem., 263, 3576-3581.
[Fasco 1973] Fasco, M.J.; Fenton II, J.W. Specificity of thrombin. I. Esterolytic properties of thrombin, plasma, trypsin, and chymotrypsin with Nbeta-substituted guanidino derivatives of p-nitrophenyl-p'-guanidinobenzoate (1973), Arch. Biochem. Biophys., 159, 802-812.
[Gibbs 1995] Gibbs, C.S.; Coutre, S.E.; Tsiang, M.; Li, W.X.; Jain, A.K.; Dunn, K.E.; Law, V.S.; Mao, C.T.; Matsumura, S.Y.; Mejza, S.J.; Paborsky, L.R.; Leung, L.L.K. Conversion of thrombin into an anticoagulant by protein engineering (1995), Nature, 378, 413-416.
[Tsiang 1996] Tsiang, M.; Paborsky, L.R.; Li, W.X.; Jain, A.K.; Mao, C.T.; Dunn, K.E.; Lee, D.W.; Matsumura, S.Y.; Matteucci, M.D.; Coutre, S.E.; Leung, L.L.K.; Gibbs, C.S. Protein engineering thrombin for optimal specificity and potency of anticoagulant activity in vivo (1996), Biochemistry, 35, 16449-16457.
[Russo 1997] Russo, G.; Gast, A.; Schlaeger, E.J.; Angiolillo, A.; Pietropaolo, C. Stable expression and purification of a secreted human recombinant prethrombin-2 and its activation to thrombin (1997), Protein Expr. Purif., 10, 214-225.
[De Cristofaro 2003a] De Cristofaro, R.; De Filippis, V. Interaction of the 268-282 region of glycoprotein Ibalpha with the heparin-binding site of thrombin inhibits the enzyme activation of factor VIII (2003), Biochem. J., 373, 593-601.
[De Cristofaro 2004] De Cristofaro, R.; Akhavan, S.; Altomare, C.; Carotti, A.; Peyvandi, F.; Mannucci, P.M. A natural prothrombin mutant reveals an unexpected influence of A-chain structure on the activity of human alpha-thrombin (2004), J. Biol. Chem., 279, 13035-13043.
[Dullweber 2001] Dullweber, F.; Stubbs, M.T.; Musil, D.; Sturzebecher, J.; Klebe, G. Factorising ligand affinity: a combined thermodynamic and crystallographic study of trypsin and thrombin inhibition (2001), J. Mol. Biol., 313, 593-614.
[Backes 2000] Backes, B.J.; Harris, J.L.; Leonetti, F.; Craik, C.S.; Ellman, J.A. Synthesis of positional-scanning libraries of fluorogenic peptide substrates to define the extended substrate specificity of plasmin and thrombin (2000), Nat. Biotechnol., 18, 187-193.
[Isetti 2004] Isetti, G.; Maurer, M.C. Thrombin activity is unaltered by N-terminal truncation of factor XIII activation peptides (2004), Biochemistry, 43, 4150-4159.
[Shi 2004] Shi, F.; Winzor, D.J.; Jackson, C.M. Temperature dependence of the thrombin-catalyzed proteolysis of prothrombin (2004), Biophys. Chem., 110, 1-13.
[Bush 2006] Bush, L.A.; Nelson, R.W.; Di Cera, E. Murine thrombin lacks Na+ activation but retains high catalytic activity (2006), J. Biol. Chem., 281, 7183-7188.
[Rowe 2007] Rowe, S.L.; Lee, S.; Stegemann, J.P. Influence of thrombin concentration on the mechanical and morphological properties of cell-seeded fibrin hydrogels (2007), Acta Biomater., 3, 59-67.
[Isetti 2007] Isetti, G.; Maurer, M.C. Employing mutants to study thrombin residues responsible for factor XIII activation peptide recognition: a kinetic study (2007), Biochemistry, 46, 2444-2452.
[Stief 2006] Stief, T.W. Specific determination of plasmatic thrombin activity (2006), Clin. Appl. Thromb. Hemost., 12, 324-329.
[Rock 2007] Rock, G.; Neurath, D.; Semple, E.; Harvey, M.; Freedman, M. Preparation and characterization of human thrombin for use in a fibrin glue (2007), Transfus. Med., 17, 187-191.
[Miah 2009] Miah, M.F.; Boffa, M.B. Functional analysis of mutant variants of thrombin-activatable fibrinolysis inhibitor resistant to activation by thrombin or plasmin (2009), J. Thromb. Haemost., 7, 665-672.
[Bogatkevich 2009] Bogatkevich, G.S.; Ludwicka-Bradley, A.; Silver, R.M. Dabigatran, a direct thrombin inhibitor, demonstrates antifibrotic effects on lung fibroblasts (2009), Arthritis Rheum., 60, 3455-3464.
[Cheng 2010] Cheng, D.C.; Zhong, G.C.; Su, J.X.; Liu, Y.H.; Li, Y.; Wang, J.Y.; Hattori, T.; Ling, H.; Zhang, F.M. A sensitive HIV-1 envelope induced fusion assay identifies fusion enhancement of thrombin (2010), Biochem. Biophys. Res. Commun., 391, 1780-1784.
[Chung 2010] Chung, S.W.; Park, J.W.; Lee, S.A.; Eo, S.K.; Kim, K. Thrombin promotes proinflammatory phenotype in human vascular smooth muscle cell (2010), Biochem. Biophys. Res. Commun., 396, 748-754.
[Qureshi 2009] Qureshi, S.H.; Yang, L.; Manithody, C.; Iakhiaev, A.V.; Rezaie, A.R. Mutagenesis studies toward understanding allostery in thrombin (2009), Biochemistry, 48, 8261-8270.
[Maki 2010] Maki, J.; Hirano, M.; Hoka, S.; Kanaide, H.; Hirano, K. Thrombin activation of proteinase-activated receptor 1 potentiates the myofilament Ca2+ sensitivity and induces vasoconstriction in porcine pulmonary arteries (2010), Br. J. Pharmacol., 159, 919-927.
[Zhang 2010] Zhang, T.; Ma, Z.; Wang, R.; Wang, Y.; Wang, S.; Cheng, Z.; Xu, H.; Jin, X.; Li, W.; Wang, X. Thrombin facilitates invasion of ovarian cancer along peritoneum by inducing monocyte differentiation toward tumor-associated macrophage-like cells (2010), Cancer Immunol. Immunother., 59, 1097-1108.
[Green 2010] Green, D.; Karpatkin, S. Role of thrombin as a tumor growth factor (2010), Cell Cycle, 9, 656-661.
[Petrera 2009] Petrera, N.S.; Stafford, A.R.; Leslie, B.A.; Kretz, C.A.; Fredenburgh, J.C.; Weitz, J.I. Long range communication between exosites 1 and 2 modulates thrombin function (2009), J. Biol. Chem., 284, 25620-25629.
[Niu 2009] Niu, W.; Chen, Z.; Bush-Pelc, L.A.; Bah, A.; Gandhi, P.S.; Di Cera, E. Mutant N143P reveals how Na+ activates thrombin (2009), J. Biol. Chem., 284, 36175-36185.
[Gandhi 2010] Gandhi, P.S.; Chen, Z.; Di Cera, E. Crystal structure of thrombin bound to the uncleaved extracellular fragment of PAR1 (2010), J. Biol. Chem., 285, 15393-15398.
[Gambaryan 2010] Gambaryan, S.; Kobsar, A.; Rukoyatkina, N.; Herterich, S.; Geiger, J.; Smolenski, A.; Lohmann, S.M.; Walter, U. Thrombin and collagen induce a feedback inhibitory signaling pathway in platelets involving dissociation of the catalytic subunit of protein kinase A from an NFkappaB-IkappaB complex (2010), J. Biol. Chem., 285, 18352-18363.
[Chen 2010] Chen, H.T.; Tsou, H.K.; Tsai, C.H.; Kuo, C.C.; Chiang, Y.K.; Chang, C.H.; Fong, Y.C.; Tang, C.H. Thrombin enhanced migration and MMPs expression of human chondrosarcoma cells involves PAR receptor signaling pathway (2010), J. Cell. Physiol., 223, 737-745.
[Bae 2010a] Bae, J.S.; Kim, I.S.; Rezaie, A.R. Thrombin down-regulates the TGF-beta-mediated synthesis of collagen and fibronectin by human proximal tubule epithelial cells through the EPCR-dependent activation of PAR-1 (2010), J. Cell. Physiol., 225, 233-239.
[Cuerrier 2009] Cuerrier, C.M.; Gagner, A.; Lebel, R.; Gobeil, F.; Grandbois, M. Effect of thrombin and bradykinin on endothelial cell mechanical properties monitored through membrane deformation (2009), J. Mol. Recognit., 22, 389-396.
[Adjemian 2010] Adjemian, J.; Anne, A.; Cauet, G.; Demaille, C. Cleavage-sensing redox peptide monolayers for the rapid measurement of the proteolytic activity of trypsin and alpha-thrombin enzymes (2010), Langmuir, 26, 10347-10356.
[Wang 2009] Wang, Z.; Kong, L.; Kang, J.; Morgan, J.H.; Shillcutt, S.D.; Robinson, J.S.; Nakayama, D.K. Thrombin stimulates mitogenesis in pig cerebrovascular smooth muscle cells involving activation of pro-matrix metalloproteinase-2 (2009), Neurosci. Lett., 451, 199-203.
[Argueelles 2010] Argueelles, S.; Herrera, A.J.; Carreno-Mueller, E.; de Pablos, R.M.; Villaran, R.F.; Espinosa-Oliva, A.M.; Machado, A.; Cano, J. Degeneration of dopaminergic neurons induced by thrombin injection in the substantia nigra of the rat is enhanced by dexamethasone: role of monoamine oxidase enzyme (2010), Neurotoxicology, 31, 55-66.
[Grade 2010] Grade, S.; Agasse, F.; Bernardino, L.; Silva, C.G.; Cortes, L.; Malva, J.O. Functional identification of neural stem cell-derived oligodendrocytes by means of calcium transients elicited by thrombin (2010), Rejuvenation Res., 13, 27-37.
[Leoncini 2009] Leoncini, G.; Signorello, M.G.; Segantin, A.; Giacobbe, E.; Armani, U.; Piana, A.; Camicione, P. In retinal vein occlusion platelet response to thrombin is increased (2009), Thromb. Res., 124, e48-e55.
[Christersson 2010] Christersson, C.; Johnell, M.; Siegbahn, A. The influence of direct thrombin inhibitors on the formation of platelet-leukocyte aggregates and tissue factor expression (2010), Thromb. Res., 126, e327-e333.
[Kasetty 2011] Kasetty, G.; Papareddy, P.; Kalle, M.; Rydengard, V.; Moergelin, M.; Albiger, B.; Malmsten, M.; Schmidtchen, A. Structure-activity studies and therapeutic potential of host defense peptides of human thrombin (2011), Antimicrob. Agents Chemother., 55, 2880-2890.
[Dangwal 2011] Dangwal, S.; Rauch, B.H.; Gensch, T.; Dai, L.; Bretschneider, E.; Vogelaar, C.F.; Schroer, K.; Rosenkranz, A.C. High glucose enhances thrombin responses via protease-activated receptor-4 in human vascular smooth muscle cells (2011), Arterioscler. Thromb. Vasc. Biol., 31, 624-633.
[Kawanami 2011] Kawanami, D.; Matoba, K.; Kanazawa, Y.; Ishizawa, S.; Yokota, T.; Utsunomiya, K. Thrombin induces MCP-1 expression through Rho-kinase and subsequent p38MAPK/NF-kappaB signaling pathway activation in vascular endothelial cells (2011), Biochem. Biophys. Res. Commun., 411, 798-803.
[Parrales 2011] Parrales, A.; Lopez, E.; Lopez-Colome, A.M. Thrombin activation of PI3K/PDK1/Akt signaling promotes cyclin D1 upregulation and RPE cell proliferation (2011), Biochim. Biophys. Acta, 1813, 1758-1766.
[Marino 2010] Marino, F.; Pelc, L.A.; Vogt, A.; Gandhi, P.S.; Di Cera, E. Engineering thrombin for selective specificity toward protein C and PAR1 (2010), J. Biol. Chem., 285, 19145-19152.
[Burch 2010] Burch, M.L.; Ballinger, M.L.; Yang, S.N.; Getachew, R.; Itman, C.; Loveland, K.; Osman, N.; Little, P.J. Thrombin stimulation of proteoglycan synthesis in vascular smooth muscle is mediated by protease-activated receptor-1 transactivation of the transforming growth factor beta type I receptor (2010), J. Biol. Chem., 285, 26798-26805.
[Delekta 2010] Delekta, P.C.; Apel, I.J.; Gu, S.; Siu, K.; Hattori, Y.; McAllister-Lucas, L.M.; Lucas, P.C. Thrombin-dependent NF-kappaB activation and monocyte/endothelial adhesion are mediated by the CARMA3/Bcl10/MALT1 signalosome (2010), J. Biol. Chem., 285, 41432-41442.
[Lin 2011] Lin, C.H.; Cheng, H.W.; Ma, H.P.; Wu, C.H.; Hong, C.Y.; Chen, B.C. Thrombin induces NF-kappaB activation and IL-8/CXCL8 expression in lung epithelial cells by a Rac1-dependent PI3K/Akt pathway (2011), J. Biol. Chem., 286, 10483-10494.
[Kerk 2010] Kerk, N.; Strozyk, E.A.; Poeppelmann, B.; Schneider, S.W. The mechanism of melanoma-associated thrombin activity and von Willebrand factor release from endothelial cells (2010), J. Invest. Dermatol., 130, 2259-2268.
[Kwong 2010] Kwong, K.; Nassenstein, C.; de Garavilla, L.; Meeker, S.; Undem, B.J. Thrombin and trypsin directly activate vagal C-fibres in mouse lung via protease-activated receptor-1 (2010), J. Physiol., 588, 1171-1177.
[Koh 2011] Koh, C.Y.; Kumar, S.; Kazimirova, M.; Nuttall, P.A.; Radhakrishnan, U.P.; Kim, S.; Jagadeeswaran, P.; Imamura, T.; Mizuguchi, J.; Iwanaga, S.; Swaminathan, K.; Kini, R.M. Crystal structure of thrombin in complex with s-variegin: insights of a novel mechanism of inhibition and design of tunable thrombin inhibitors (2011), PLoS ONE, 6, e26367.
[Dolot 2018] Dolot, R.; Lam, C.H.; Sierant, M.; Zhao, Q.; Liu, F.W.; Nawrot, B.; Egli, M.; Yang, X. Crystal structures of thrombin in complex with chemically modified thrombin DNA aptamers reveal the origins of enhanced affinity (2018), Nucleic Acids Res., 46, 4819-4830 .